Regulation ModelIFN priming results in reduced spermidine, accompanied by increased glycolysis and decreased oxidative phosphorylation, facilitating DC responding to weak signal
Spermidine Suppresses Inflammatory DC Function by Activating the FOXO3 Pathway and Counteracts Autoimmunity. Guanhua Li, et al. iScience. 2020 Jan 24;23(1):100807. PMC6971394, F7

Regulation ModelIFN priming results in reduced spermidine, accompanied by increased glycolysis and decreased oxidative phosphorylation, facilitating DC responding to weak signal. TLR7 ligand stimulation further aggravates the metabolic shift. Addition of spermidine restrains the process and prevents DC from overactivation in autoimmune disease. The transcription factor FOXO3 adapts its activity to the metabolic change and mediates the anti-inflammatory effect of spermidine by altering phosphorylation levels at different sites.

Automatic matches of the figure's words to Homo sapiens gene names (unchecked): MTOR, RPTOR, PRKAA1, PRKAA2, PRKAB1, PRKAB2, PRKAG1, PRKAG2, PRKAG3, IFNA1, FOXO1, FOXO3, FOXO4, FOXO6, HOXD13, SFTPD, FOXG1, FOXH1, FOXM1, FOXQ1, FOXS1, FOXA1, FOXA2, FOXA3, FOXB1, FOXB2, FOXC1, FOXC2, FOXD1, FOXD2, FOXD3, FOXD4, FOXE1, FOXE3, FOXF1, FOXF2, FOXI1, FOXI2, FOXI3, FOXJ1, FOXJ2, FOXJ3, FOXK1, FOXK2, FOXL1, FOXL2, FOXN1, FOXN2, FOXN3, FOXN4, FOXP1, FOXP2, FOXP3, FOXP4, FOXR1, FOXR2, FOXD4L1, FOXD4L3, FOXD4L4, FOXD4L5, FOXD4L6, TBX5, FBXW11, TLR7
